An enzyme

The enzyme described above: Transferred to 4.8.1.2
EC 4.99.1.5
Class: Lyases > Other lyases > Sole sub-subclass for lyases that do not belong in the other subclasses

Comment:
* Transferred entry: aliphatic aldoxime dehydratase, now classified as EC 4.8.1.2, aliphatic aldoxime dehydratase

History:
* EC 4.99.1.5 created 2004, deleted 2021
